Organism: Homo sapiens

Complexes listed under this subunit:
1. [this subunit] x3 [PDB; PDB:5ggj, PDB:5ggf, PDB:5ggk, PDB:5ggo, PDB:5ggi, PDB:5ggn, PDB:5ggl, PDB:5xfc]

Subunit: POMGNT1